MNXR154570: Alginate C5 mannuronate epimerase

Reaction: Alginate 1 units of acetylated D mannuronate and 4 units ofL guluronate (MNXM1092546) = Polymer 5 units of D mannuronate 1units acetylated (MNXM1094039)
Not balanced or not checked.
Compounds:
- Alginate 1 units of acetylated D mannuronate and 4 units ofL guluronate (MNXM1092546; biggM:algac_MG_14)
- Polymer 5 units of D mannuronate 1units acetylated (MNXM1094039; biggM:prealgac_M1)

The same reaction in each source database:
- BiGG ALGE9 (Alginate C5 mannuronate epimerase): Alginate  1 units of acetylated D mannuronate and 4 units ofL guluronate = Polymer  5 units  of D mannuronate  1units acetylated
